ALG12, dolichyl-P-Man:Man(7)GlcNAc(2)-PP-dolichol alpha-1,6-mannosyltransferase (Saccharomyces cerevisiae S288c)
============================================================

Lipid-related gene in the LIPID MAPS Proteome Database (LMP006926). Gene ID 855764. UniProt P53730.

Synonyms: ECM39
EC Number: 2.4.1.260
Catalytic Activity: Dolichyl beta-D-mannosyl phosphate + D-Man- alpha-(1->2)-D-Man-alpha-(1->2)-D-Man-alpha-(1->3)-(D-Man-alpha- (1->2)-D-Man-alpha-(1->3)-D-Man-alpha-(1->6))-D-Man-beta-(1->4)-D- GlcNAc-beta-(1->4)-D-GlcNAc-diphosphodolichol = D-Man-alpha- (1->2)-D-Man-alpha-(1->2)-D-Man-alpha-(1->3)-(D-Man-alpha-(1->2)- D-Man-alpha-(1->3)-(D-Man-alpha-(1->6))-D-Man-alpha-(1->6))-D-Man- beta-(1->4)-D-GlcNAc-beta-(1->4)-D-GlcNAc-diphosphodolichol + dolichyl phosphate
Catalytic Activity: Dolichyl beta-D-mannosyl phosphate + D-Man- alpha-(1->2)-D-Man-alpha-(1->2)-D-Man-alpha-(1->3)-(D-Man-alpha- (1->2)-D-Man-alpha-(1->3)-D-Man-alpha-(1->6))-D-Man-beta-(1->4)-D- GlcNAc-beta-(1->4)-D-GlcNAc-diphosphodolichol = D-Man-alpha- (1->2)-D-Man-alpha-(1->2)-D-Man-alpha-(1->3)-(D-Man-alpha-(1->2)- D-Man-alpha-(1->3)-(D-Man-alpha-(1->6))-D-Man-alpha-(1->6))-D-Man- beta-(1->4)-D-GlcNAc-beta-(1->4)-D-GlcNAc-diphosphodolichol + dolichyl phosphate. {ECO:0000269 PubMed:15987956}.
Function: Adds the eighth mannose residue in an alpha-1,6 linkage onto the dolichol-PP-oligosaccharide precursor (dolichol-PP- Man(7)GlcNAc(2)) required for protein glycosylation
Function: Adds the eighth mannose residue in an alpha-1,6 linkage onto the dolichol-PP-oligosaccharide precursor (dolichol-PP- Man(7)GlcNAc(2)) required for protein glycosylation. {ECO:0000269 PubMed:10336995, ECO:0000269 PubMed:15987956}.
Pathway: Protein modification; protein glycosylation.
Similarity: Belongs to the glycosyltransferase 22 family
Similarity: Belongs to the glycosyltransferase 22 family. {ECO:0000305}.
Subcellular Location: Endoplasmic reticulum membrane ; Multi-pass membrane protein .
Subcellular Location: Endoplasmic reticulum membrane {ECO:0000269 PubMed:14562095}; Multi-pass membrane protein {ECO:0000269 PubMed:14562095}.
KEGG pathways: Metabolic pathways; N-Glycan biosynthesis; N-glycan precursor biosynthesis; Various types of N-glycan biosynthesis
Reactome pathways: Asparagine N-linked glycosylation; Biosynthesis of the N-glycan precursor (dolichol lipid-linked oligosaccharide, LLO) and transfer to a nascent protein; Metabolism of proteins; Post-translational protein modification
GO function: alpha-1,6-mannosyltransferase activity (IMP); dol-P-Man:Man(7)GlcNAc(2)-PP-Dol alpha-1,6-mannosyltransferase activity (IEA)
GO process: dolichol-linked oligosaccharide biosynthetic process (IMP); mannosylation (IMP); protein glycosylation (IMP)
GO component: endoplasmic reticulum (IEA); integral component of membrane (IEA)
Domains: GPI mannosyltransferase